Calvin cycle
Populus trichocarpa pathway, WikiPathways WP2860
Classified as: photosynthesis pathway

This plant pathway represents the Calvin cycle (chloroplast). The primary site of CO2 fixation in C3 plants. CO2 is fixated onto ribulose-1,5-bishosphate to produce 3-phosphoglycerate. Part of the 3-phosphoglycerate is exported to the glycolysis (WP2862) while the rest is regenerated into ribulose-1,5-bisphosphate. The process uses NADPH and ATP that have been generated by the photosynthetic electon transport chain (WP2861).

How the pathway is wired (the order is not curated; it follows the arrows of the diagram):
1. carbonic acid leads to carbon dioxide (catalysed by carbonic anhydrase (CA1a))
2. erythrose-4-phosphate + dihydroxy-acetone phosphate leads to sedoheptulose-1,7-bisphosphate (catalysed by aldolase)
3. sedoheptulose-1,7-bisphosphate leads to sedoheptulose-7-phosphate (catalysed by sedoheptulose-1,7-bisphosphatase)
4. ribulose-1,5-bisphosphate + carbon dioxide leads to 3-phosphoglycerate (catalysed by (RuBisCO (LOC7461344), RuBisCO subunit binding (LOC7491161), RuBisCO activase (LOC7487971)))
5. 3-phosphoglycerate + ATP leads to 1,3-bisphosphoglycerate + ADP (catalysed by phosphoglycerate kinase (POPTR_010G171500))
6. 1,3-bisphosphoglycerate + NADPH leads to glyceraldehyde-3-phosphate + NADP+ (catalysed by glyceraldehyde-3-phosphate dehydrogenase)
7. glyceraldehyde-3-phosphate + dihydroxy-acetone phosphate leads to fructose-1,6-bisphosphate (catalysed by aldolase)
8. glyceraldehyde-3-phosphate leads to dihydroxy-acetone phosphate
9. glyceraldehyde-3-phosphate + fructose-6-phosphate leads to xylulose-5-phosphate + erythrose-4-phosphate (catalysed by transketolase (LOC7453964))
10. glyceraldehyde-3-phosphate + sedoheptulose-7-phosphate leads to ribose-5-phosphate + xylulose-5-phosphate (catalysed by transketolase (LOC7453964))
11. fructose-1,6-bisphosphate leads to fructose-6-phosphate (catalysed by fructose-1,6-bisphosphatase)
12. xylulose-5-phosphate leads to ribulose-5-phosphate (catalysed by ribulose-5-phosphate-3-epimerase (LOC112327520))
13. ribulose-5-phosphate + ATP leads to ribulose-1,5-bisphosphate + ADP (catalysed by phosphoribulokinase (LOC7465461))
14. ribose-5-phosphate leads to ribulose-5-phosphate (catalysed by ribulose-5-phosphate epimerase)

Members (10): LOC7461344, CA1a, LOC7491161, LOC7487971, LOC7453964, glyceraldehyde-3-phosphate dehydrogenase, POPTR_010G171500, LOC112327520, LOC7465461, aldolase

Compounds: carbonic acid (CHEBI:28976), carbon dioxide (CHEBI:16526), fructose-1,6-bisphosphate (CHEBI:32966), fructose-6-phosphate (CHEBI:78697), xylulose-5-phosphate (CHEBI:16332), dihydroxy-acetone phosphate (CHEBI:16108), erythrose-4-phosphate (CHEBI:48153), sedoheptulose-1,7-bisphosphate (CHEBI:17969), 3-phosphoglycerate (CHEBI:17050), glyceraldehyde-3-phosphate (CHEBI:17050), ribose-5-phosphate (CHEBI:17050), ribulose-1,5-bisphosphate (CHEBI:17050), ribulose-5-phosphate (CHEBI:17050), 1,3-bisphosphoglycerate (KEGG Compound C00236), sedoheptulose-7-phosphate (CHEBI:15721), ADP (CHEBI:16761), ATP (CHEBI:15422), NADP+ (CHEBI:18009), NADPH (CHEBI:16474)

Diagram labels: CHOLOROPLAST
References:
- Bohler S et al. (2010) Differential impact of chronic ozone exposure on expanding and fully expanded poplar leaves. Tree Physiol. PMID 21030406